Damaging, Red blood cells; hemolysis leads to N/A, Methemoglobinemia, decreased hemoglobin, hematocrit, red blood cell number
Key event relationship 278, AOP-Wiki
Upstream event: Damaging, Red blood cells; hemolysis
Downstream event: N/A, Methemoglobinemia, decreased hemoglobin, hematocrit, red blood cell number

Part of:
- Oxidation of iron in hemoglobin leading to hematotoxicity (AOP 31)